GSE1
Organism: Homo sapiens
Identifier: Q14687
Protein name: Genetic suppressor element 1

Regulation collected from pathway and interaction resources:
- CREB1 (Cyclic AMP-responsive element-binding protein 1) activates GSE1 [SPIKE; PMID 20864035]
- EGR1 (Early growth response protein 1) regulates transcription of GSE1 [ENCODE-proximal, PAZAR, ReMap, DoRothEA confidence B; PMID 20690147]
- hsa-miR-4665-3p targets the mRNA of GSE1 [miRTarBase; PMID 31692505]
- hsa-miR-489-3p targets the mRNA of GSE1 [miRTarBase; PMID 26828271]
- Binding partners, no direction known: C1orf94 [HuRI, IntAct; PMID 25416956, 29892012, 32296183]; RBPMS [HPRD, SPIKE; PMID 16189514]; RCOR3 [HPRD, HuRI, IntAct; PMID 16189514, 19060904, 25416956, 29892012, 32814053]; TRIM27 [HuRI, IntAct; PMID 29892012, 32296183]; XRCC6 [HPRD, SPIKE; PMID 16169070, 17145710]

Intercellular roles and location: intracellular